Organism: Cyanothece sp. (strain PCC 7425 / ATCC 29141)

Sub-pathway: N-acetyl-alpha-D-glucosamine 1-phosphate from alpha-D-glucosamine 6-phosphate (route II)
Step 2 of 2: Bifunctional protein GlmU, gene glmU (Cyan7425_2448), UniProt B8HXB5, EC 2.7.7.23, 2.3.1.157
  alpha-D-glucosamine 1-phosphate + acetyl-CoA = N-acetyl-alpha-D-glucosamine 1-phosphate + CoA + H(+) [RHEA:13725]
  N-acetyl-alpha-D-glucosamine 1-phosphate + UTP + H(+) = UDP-N-acetyl-alpha-D-glucosamine + diphosphate [RHEA:13509]
  Cofactors: Mg(2+)
  Location: Cytoplasm
  Function: Catalyzes the last two sequential reactions in the de novo biosynthetic pathway for UDP-N-acetylglucosamine (UDP-GlcNAc). The C-terminal domain catalyzes the transfer of acetyl group from acetyl coenzyme A to glucosamine-1-phosphate (GlcN-1-P) to produce N-acetylglucosamine-1-phosphate (GlcNAc-1-P), which is converted into UDP-GlcNAc by the transfer of uridine 5-monophosphate (from uridine 5-triphosphate), a reaction catalyzed by the N-terminal domain.
  Evidence for the pathway: by sequence model

Sub-pathway: UDP-N-acetyl-alpha-D-glucosamine from N-acetyl-alpha-D-glucosamine 1-phosphate
Step 1 of 1: Bifunctional protein GlmU, gene glmU (Cyan7425_2448), UniProt B8HXB5, EC 2.7.7.23, 2.3.1.157
  alpha-D-glucosamine 1-phosphate + acetyl-CoA = N-acetyl-alpha-D-glucosamine 1-phosphate + CoA + H(+) [RHEA:13725]
  N-acetyl-alpha-D-glucosamine 1-phosphate + UTP + H(+) = UDP-N-acetyl-alpha-D-glucosamine + diphosphate [RHEA:13509]
  Cofactors: Mg(2+)
  Location: Cytoplasm
  Function: Catalyzes the last two sequential reactions in the de novo biosynthetic pathway for UDP-N-acetylglucosamine (UDP-GlcNAc). The C-terminal domain catalyzes the transfer of acetyl group from acetyl coenzyme A to glucosamine-1-phosphate (GlcN-1-P) to produce N-acetylglucosamine-1-phosphate (GlcNAc-1-P), which is converted into UDP-GlcNAc by the transfer of uridine 5-monophosphate (from uridine 5-triphosphate), a reaction catalyzed by the N-terminal domain.
  Evidence for the pathway: by sequence model

Pathway: UDP-N-acetyl-alpha-D-glucosamine biosynthesis (nucleotide-sugar biosynthesis) in Cyanothece sp. (strain PCC 7425 / ATCC 29141).
